Caption: TCM-component-target-disease network. The red nodes represent the active ingredients in AMK; The pink nodes represent Gardenia gardenia, the green nodes represent Artemisia annua, and pink nodes represent Honeysuckle; The edges performed that nodes could interact with each other.
Paper: Reduning Attenuates LPS-Induced Human Unmilical Vein Endothelial Cells (HUVECs) Apoptosis Through PI3K-AKT Signaling Pathway. Ziyi Wang, et al. Front Pharmacol. 2022;13:921337. PMC9315302, F2
Pathway figure: Reduning Attenuates LPS-Induced Human Unmilical Vein Endothelial Cells (HUVECs) Apoptosis Through PI3K-AKT Signaling Pathway
